MNXR161299: Phospholipid: diacylglycerol acyltransferase (16:1(9Z)/20:5(5Z,8Z,11Z,14Z,17Z)/16:1(9Z))

Reaction: 1,2-Diacyl-sn-glycerol(16:1(9Z)/20:5(5Z,8Z,11Z,14Z,17Z)) (MNXM1091529) + Phosphatidylcholine(18:2(9Z,12Z)/16:1(9Z)) (MNXM1093780) = 1-18:2(9Z,12Z)-2-lysophosphatidylcholine (MNXM1091653) + Triacylglycerol (16:1(9Z)/20:5(5Z,8Z,11Z,14Z,17Z)/16:1(9Z)) (MNXM1094203)
Not balanced or not checked.
Compounds:
- 1,2-Diacyl-sn-glycerol(16:1(9Z)/20:5(5Z,8Z,11Z,14Z,17Z)) (MNXM1091529; biggM:12dgr1619Z205n3)
- Phosphatidylcholine(18:2(9Z,12Z)/16:1(9Z)) (MNXM1093780; biggM:pc182n61619Z)
- 1-18:2(9Z,12Z)-2-lysophosphatidylcholine (MNXM1091653; biggM:1agpc182)
- Triacylglycerol (16:1(9Z)/20:5(5Z,8Z,11Z,14Z,17Z)/16:1(9Z)) (MNXM1094203; biggM:tag1619Z205n31619Z)

The same reaction in each source database:
- BiGG PLDAGAT_HDE_EPA_HDE_PC_8_c (Phospholipid: diacylglycerol acyltransferase (16:1(9Z)/20:5(5Z,8Z,11Z,14Z,17Z)/16:1(9Z))): 1-18:2(9Z,12Z)-2-lysophosphatidylcholine + Triacylglycerol (16:1(9Z)/20:5(5Z,8Z,11Z,14Z,17Z)/16:1(9Z)) = 1,2-Diacyl-sn-glycerol(16:1(9Z)/20:5(5Z,8Z,11Z,14Z,17Z)) + Phosphatidylcholine(18:2(9Z,12Z)/16:1(9Z))
